MNXR204099: reaction in the MetaNetX namespace

Reaction: GTP (MNXM1103553) + Adenosyl cobinamide phosphate (MNXM1560922) + H(+) (MNXM1) = diphosphate (MNXM11) + Adenosine-GDP-cobinamide (MNXM1560924)
Mass and charge balanced.
Compounds:
- GTP (MNXM1103553; chebi:37565), C10H12N5O14P3, charge -4, SMILES NC1=NC2=C(N=CN2[C@@H]2O[C@H](COP(=O)([O-])OP(=O)([O-])OP(=O)([O-])[O-])[C@@H](O)[C@H]2O)C(=O)N1
- Adenosyl cobinamide phosphate (MNXM1560922; vmhM:adocbip), C58H85CoN16O14P, charge 1, SMILES [CH2][C@H]1O[C@@H](N2C=NC3=C(N)N=CN=C32)[C@H](O)[C@@H]1O.[Co+2].[H]/N=C(\O)CC[C@@H]1C2=C(C)C3=N[C@H]([C@H](C/C(O)=N\[H])[C@@]3(C)CCC(O)=NC[C@@H](C)OP(=O)(O)O)[C@]3(C)NC(=C(C)C4=NC(=CC(=N2)C1(C)C)[C@@H](CCC([NH-])=O)[C@]4(C)C/C(O)=N/[H])[C@@H](CC/C(O)=N/[H])[C@]3(C)C/C(O)=N/[H]
- H(+) (MNXM1; mnx:PROTON), H, charge 1, SMILES [H+]
- diphosphate (MNXM11; chebi:33019), HO7P2, charge -3, SMILES [H]OP(=O)([O-])OP(=O)([O-])[O-]
- Adenosine-GDP-cobinamide (MNXM1560924; vmhM:agdpcbi), C68H97CoN21O21P2, charge 1, SMILES [CH2][C@H]1O[C@@H](N2C=NC3=C(N)N=CN=C32)[C@H](O)[C@@H]1O.[Co+2].[H]/N=C(\O)CC[C@@H]1C2=C(C)C3=NC(=CC4=NC(=C(C)C5=N[C@H]([C@H](C/C(O)=N\[H])[C@@]5(C)CCC(O)=NC[C@@H](C)OP(=O)(O)OP(=O)(O)OC[C@H]5O[C@@H]([N+]6=CNC7=C6N/C(=N/[H])N=C7O)[C@H](O)[C@@H]5O)[C@](C)(N2)[C@@]1(C)C/C(O)=N/[H])[C@@H](CC/C([O-])=N\[H])C4(C)C)[C@@H](CC/C([O-])=N\[H])[C@]3(C)C/C(O)=N\[H]

The same reaction in each source database:
- VMH ACBIPGT: h + Adenosyl cobinamide phosphate + GTP => Diphosphate + Adenosine-GDP-cobinamide
